Regulated operon: yuiC
Species: Bacillus subtilis 168
Database: DBTBS 4.1

Genes
Genes Synonyms Direction Genome position Function COG ID
yuiC
- 3298584..3299240 COG3584S

Operon evidence: downstream gene is on the opposite strand
Reference:

Promoters

Binding factor Regulation Location Absolute position Binding seq.(cis-element) Experimental evidence
SigF Promoter -39:+15 3299238..3299291 TTTTGAATAATGCTCTCTCCACTTGGGAACAATGATTCGGAGGAGAGGTGAATG Wang S, et al. (2006): AR, Race-PCR

Terminator

Terminator sequence Absolute position Position from stop codon Free energy [kcal/mol] Downstream of
AAGAATAAAACGCTCCAGCGAAAGCAGGAGCGTTTTTTTTACATGAA
          >>>>>>>>>    <<<<<<<<<
3298560..3298581
3..24
-17.3
yuiC
